Isoenzymic Diketocamphane Monooxygenases of Pseudomonas putida ATCC 17453—An Episodic History and Still Mysterious after 60 Years
The Isoenzymic Diketocamphane Monooxygenases of Pseudomonas putida ATCC 17453—An Episodic History and Still Mysterious after 60 Years. Andrew Willetts. Microorganisms. 2021 Dec;9(12):2593. PMC8706424, F2

Dedicated pathway for the degradation of (+)- and (-)-camphor (1) by Pseudomonas putida ATCC 17453. Key idiosyncratic pathway intermediates shown are the enantiomeric diketocamphanes (2, DKCs), the monocyclic ketone 2-oxo-△3,4-4,5,5-trimethylcyclopentenylacetyl-CoA (3, HTP-CoA) itself formed from the corresponding transitory free acid precursor OTE (2-oxo-△3,4-4,5,5-trimethylcyclopentenylacetic acid), and the unstable monocyclic lactone 5-hydroxy-3,4,4-trimethyl-△2-pimelyl-δ-CoA lactone (4). Subsequent hydrolysis of the monocyclic lactone generates the first aliphatic intermediate, a C10 carboxylic acid that is further metabolised to the TCA cycle intermediates acetyl-CoA and succinyl-CoA. The key sequential enzyme-catalysed steps are: a. camphor 5-monooxygenase (camCAB); b. exohydroxycamphor dehydrogenase (camD); c. 2,5-diketocamphane 1,2-monooxygenase (camE25-1 + camE25-2); d. 3,6-diketocamphane 1,6-monooxygenase (camE36); e. 2-oxo-△3,4-4,5,5-trimethylcyclopentenylacetyl-CoA monooxygenase (camG).
